Organism: Homo sapiens
EC: 3.6.4.13
Domains: zf-HIT (PF04438)

Associated metabolites
Adenosine triphosphate; Water; ADP; Phosphate

Gene Ontology
Cellular component: intracellular
Molecular function: ATP-dependent helicase activity; RNA binding; ATP binding; metal ion binding

Protein: Probable ATP-dependent RNA helicase DDX59 (gene DDX59, UniProt Q5T1V6, HMDBP11689, locus 1q32.1); also called DEAD box protein 59, Zinc finger HIT domain-containing protein 5